LDB1: pathway-derived functional interactions
Reactome functional interaction network. Organism: Homo sapiens.

LDB1 is acted on by [activation] CCNH, CDK7, CTNNB1, MNAT1.
LDB1 is acted on by [expression control] ESR1.
LDB1 is functionally linked, without direction, to [same complex, same reaction, shared input] PITX2.
LDB1 is functionally linked, without direction, to [same complex, shared input] CBFB, EBF1, GATA4, GATA6, LHX2, NKX2-5, RUNX1, TBX20.
LDB1 is functionally linked, without direction, to [same complex] GATA1, GATA2, GATA3, ISL1, LHX3, LHX4, LMO1, LMO2, MYB, TAL1, TCF12, TCF3.
LDB1 is functionally linked, without direction, to [same reaction] NCOA3, SMYD1, TRRAP.
LDB1 is functionally linked, without direction, to [shared input] HDAC1.